S-adenosyl-L-methionine:8-amino-7-oxononanoate aminotransferase
KEGG reaction R03231

Equation:
S-Adenosyl-L-methionine + 8-Amino-7-oxononanoate <=> S-Adenosyl-4-methylthio-2-oxobutanoate + 7,8-Diaminononanoate

Compounds:
S-Adenosyl-L-methionine (C00019, C15H22N6O5S)
7,8-Diaminononanoate (C01037, C9H20N2O2)
8-Amino-7-oxononanoate (C01092, C9H17NO3)
S-Adenosyl-4-methylthio-2-oxobutanoate (C04425, C15H20N5O6S)

Substrate-product pairs:
S-Adenosyl-L-methionine / S-Adenosyl-4-methylthio-2-oxobutanoate (RC00006)
7,8-Diaminononanoate / 8-Amino-7-oxononanoate (RC00887)

Pathways:
Biotin metabolism (map00780)
Metabolic pathways (map01100)
Biosynthesis of cofactors (map01240)

Modules:
Biotin biosynthesis, pimeloyl-ACP/CoA => biotin (M00123)
Biotin biosynthesis, BioW pathway, pimelate => pimeloyl-CoA => biotin (M00577)

Enzymes:
adenosylmethionine---8-amino-7-oxononanoate transaminase (EC 2.6.1.62)

Orthologs:
adenosylmethionine---8-amino-7-oxononanoate aminotransferase (bioA, K00833): budding yeast BIO3; E. coli bioA
bifunctional dethiobiotin synthetase / spermidine---8-amino-7-oxononanoate transaminase (BIO3-BIO1, K19562): Arabidopsis BIO1

Cross-references:
RHEA: 16864
